EC 1.10.3.2: laccase (BRENDA) (part 4 of 24)
Reaction: 4 benzenediol +
Function in Trametes hirsuta: the laccase from Trametes hirsuta is a high redox potential enzyme. Structure-function study, mass spectrometry, overview [Frasconi 2010]; physiological function (plant, bacterial, and insect laccases have a polymerizing role in nature, implicated in biosynthesis of lignin, melanin formation, and cuticle hardening, respectively. On the other hand, fungal laccases carry out both polymerizing (melanin synthesis and fruit body formation) as well as depolymerizing roles (lignin degradation)) [BRENDA reference 763986]
Localisation in Trametes hirsuta: extracellular [Rebrikov 2006, Stepanova 2009]
Source tissue in Trametes hirsuta: mycelium [Haibo 2009]; fruit body [Erden 2009]
Post-translational modification in Trametes hirsuta: glycoprotein [Smirnov 2001]; glycoprotein (12% carbohydrate content, sugar chain are composed of mannose and N-acetyl-glycosamine) [Rebrikov 2006]
Variants in Trametes hirsuta: enzyme adsorption to cellulose fibers from cotton and denim, attachment of PEG of 1.1-5.0 kDa to the purified enzyme, overview [Schroeder 2006]
Subunits in Trametes hirsuta: monomer (crystallization data) [Pegasova 2003]; x * 53000, SDS-PAGE [Rebrikov 2006]; monomer (1 * 52000, SDS-PAGE) [Schroeder 2006]; monomer (laccase exists in solution as a mixture of monomeric and aggregated particles in the percent ratio 85:15, the ratio does not change on phase transitions, small-angle X-ray scattering, overview) [Stepanova 2009]; the structure of laccase active sites including all copper centers of types T1, T2, and T3 changes during the phase transition, overview [Stepanova 2009]; x * 90000, SDS-PAGE [Haibo 2009]; x * 55000, native enzyme, SDS-PAGE [Frasconi 2010]
Molecular weight in Trametes hirsuta: 55000 Da (gel filtration) [Smirnov 2001]; 53000 Da (x * 53000, SDS-PAGE) [Rebrikov 2006]; 52000 Da (free enzyme, gel filtration) [Schroeder 2006]; 85000 Da (enzyme conjugated with 1.1 kDa PEG, gel filtration) [Schroeder 2006]; 177000 Da (enzyme conjugated with 2 kDa PEG, gel filtration) [Schroeder 2006]; 269000 Da (enzyme conjugated with 5 kDa PEG, gel filtration) [Schroeder 2006]; 90000 Da (x * 90000, SDS-PAGE) [Haibo 2009]; 55000 Da (x * 55000, native enzyme, SDS-PAGE) [Frasconi 2010]
pH optimum in Trametes hirsuta: 4.5 [Rebrikov 2006, Schroeder 2006]; 4.5 (assay at) [Stepanova 2009]; 2.4-2.5 [Haibo 2009]; 4.5-5 (assay at) [Frasconi 2010]
pH range in Trametes hirsuta: 3-6.5 [Schroeder 2006]; 2.2-5 (activity range) [Haibo 2009]
Temperature optimum in Trametes hirsuta: 55 °C [Rebrikov 2006]; 50 °C [Schroeder 2006]; 85 °C (substrate 2,6-dimethoxyphenol) [Haibo 2009]; 25 °C (assay at) [Frasconi 2010]
Temperature range in Trametes hirsuta: 25-90 °C [Haibo 2009]
pI in Trametes hirsuta: 4 [Rebrikov 2006]; 4.3 (isoelectric focussing) [Haibo 2009]
pH stability in Trametes hirsuta: 3-6.5 (stable, purified enzyme) [Schroeder 2006]
Thermal stability in Trametes hirsuta: 50 °C (half life 72 h) [Smirnov 2001]; 50 °C (purified free enzyme half-life: 140 min, purified enzyme conjugated with 1.1 kDa PEG half-life: 70 min, purified enzyme conjugated with 2 kDa PEG half-life: 150 min, purified enzyme conjugated with 5.0 kDa PEG half-life: 210 min) [Schroeder 2006]; 65 °C (half-life is 5 h) [Haibo 2009]; 75 °C (half-life is 70 min) [Haibo 2009]
Cloning in Trametes hirsuta: DNA and amino acid sequence determination and analysis, primary structure of the gene, sequence comparisons [Rebrikov 2006]
Purification in Trametes hirsuta: native extracellular enzyme by a three-stage chromatographic purification to homogeneity [Stepanova 2009]; native enzyme 180fold by cold precipitation, ultrafiltration ammonium sulfate fractionation, anion exchange chromatography, and gel filtration [Haibo 2009]; native enzyme from culture filtrate by anion exchange and hydrophobic interaction chromatography [Frasconi 2010]
Application in Trametes hirsuta: food industry (both laccase and tyrosinase increase the dough strength and improved the bread-making quality of white wheat flour breads, especially when used in combination with xylanase) [Selinheimo 2007]; industry (laccases can be considered as one of the most important biocatalyst which can be exploited for divergent industrial applications viz. paper pulp bleaching, fiber modification, dye decolorization, bioremediation as well as organic synthesis) [BRENDA reference 763986]; synthesis (the enzyme from Trametes hirsute synthesizes polyanniline) [BRENDA reference 763986]
Names used in Trametes hirsuta: ThL [Selinheimo 2007]; the enzyme belongs to the multicopper oxidase family [Haibo 2009]; laccase [Erden 2009]; LacCh [Li 2021]

Protein in Streptomyces griseoflavus: A0A0M4FJ81 [Kolyadenko 2021]
Substrates and products in Streptomyces griseoflavus: 2,2'-azino-bis(3-ethylbenzothiazoline-6-sulfonic acid) + O2 -> ? [Kolyadenko 2021]; 2,6-dimethoxyphenol + O2 -> ? [Kolyadenko 2021]; K4[Fe(CN)6] + O2 -> ? [Kolyadenko 2021]; Malachite green -> indigo carmine [Kolyadenko 2021]
Inhibitors (-) in Streptomyces griseoflavus: NaN3 (10 mM, residual activity of wild-type enzyme is 23%, residual activity of mutant enzyme M199A is 13%, residual activity of mutant enzyme M199G is 20%, residual activity of mutant enzyme Y230A is 20%, residual activity of mutant enzyme H165A/M199G is 1116%, residual activity of mutant enzyme H165A/R240H is 78%, residual activity of mutant enzyme M199G/R240H is 25%) [Kolyadenko 2021]
KM in Streptomyces griseoflavus: 0.032 mM for 2,6-dimethoxyphenol (wild-type enzyme, 30°C, pH not specified in the publication) [Kolyadenko 2021]; 0.075 mM for 2,2'-azino-bis(3-ethylbenzothiazoline-6-sulfonic acid) (30°C, pH 3.5, mutant enzyme H165A/R240H) [Kolyadenko 2021]; 0.075 mM for 2,2'-azino-bis(3-ethylbenzothiazoline-6-sulfonic acid) (mutant enzyme H165A/R240H, 30°C, pH not specified in the publication) [Kolyadenko 2021]; 0.09 mM for 2,2'-azino-bis(3-ethylbenzothiazoline-6-sulfonic acid) (30°C, pH 3.5, mutant enzyme H165A/M199G) [Kolyadenko 2021]; 0.09 mM for 2,2'-azino-bis(3-ethylbenzothiazoline-6-sulfonic acid) (mutant enzyme H165A/M199G, 30°C, pH not specified in the publication) [Kolyadenko 2021]; 0.1 mM for 2,2'-azino-bis(3-ethylbenzothiazoline-6-sulfonic acid) (30°C, pH 3.5, mutant enzyme M199G/R240H) [Kolyadenko 2021]; 0.1 mM for K4[Fe(CN)6] (30°C, pH 4.0, wild-type enzyme) [Kolyadenko 2021]; 0.1 mM for 2,2'-azino-bis(3-ethylbenzothiazoline-6-sulfonic acid) (mutant enzyme M199G/R240H, 30°C, pH not specified in the publication) [Kolyadenko 2021]; 0.15 mM for 2,6-dimethoxyphenol (30°C, pH 9.0, mutant enzyme H165A/R240H) [Kolyadenko 2021]; 0.15 mM for 2,6-dimethoxyphenol (mutant enzyme H165A/R240H, 30°C, pH not specified in the publication) [Kolyadenko 2021]; 0.17 mM for 2,2'-azino-bis(3-ethylbenzothiazoline-6-sulfonic acid) (30°C, pH 3.5, mutant enzyme Y230A) [Kolyadenko 2021]; 0.17 mM for K4[Fe(CN)6] (30°C, pH 4.0, mutant enzyme M199G/R240H) [Kolyadenko 2021]; 0.17 mM for 2,2'-azino-bis(3-ethylbenzothiazoline-6-sulfonic acid) (mutant enzyme Y230A, 30°C, pH not specified in the publication) [Kolyadenko 2021]; 0.18 mM for K4[Fe(CN)6] (30°C, pH 4.0, mutant enzyme H165A/R240H) [Kolyadenko 2021]; 0.2 mM for 2,2'-azino-bis(3-ethylbenzothiazoline-6-sulfonic acid) (30°C, pH 4.0, mutant enzyme M199G) [Kolyadenko 2021]; 0.2 mM for 2,2'-azino-bis(3-ethylbenzothiazoline-6-sulfonic acid) (mutant enzyme M199G, 30°C, pH not specified in the publication) [Kolyadenko 2021]; 0.24 mM for K4[Fe(CN)6] (30°C, pH 4.0, mutant enzyme H165A/M199G) [Kolyadenko 2021]; 0.25 mM for K4[Fe(CN)6] (30°C, pH 4.0, mutant enzyme M199G) [Kolyadenko 2021]; 0.25 mM for 2,6-dimethoxyphenol (30°C, pH 8.5, mutant enzyme M199G/R240H) [Kolyadenko 2021]; 0.25 mM for 2,6-dimethoxyphenol (mutant enzyme M199G/R240H, 30°C, pH not specified in the publication) [Kolyadenko 2021]; 0.28 mM for 2,6-dimethoxyphenol (30°C, pH 6.5, mutant enzyme H165A/M199G) [Kolyadenko 2021]; 0.28 mM for 2,6-dimethoxyphenol (mutant enzyme H165A/M199G, 30°C, pH not specified in the publication) [Kolyadenko 2021]
KM in Streptomyces griseoflavus: 0.31 mM for K4[Fe(CN)6] (30°C, pH 4.0, mutant enzyme Y230A) [Kolyadenko 2021]; 0.32 mM for 2,6-dimethoxyphenol (30°C, pH 9.0, wild-type enzyme) [Kolyadenko 2021]; 0.32 mM for 2,2'-azino-bis(3-ethylbenzothiazoline-6-sulfonic acid) (30°C, pH 4.0, mutant enzyme M199A) [Kolyadenko 2021]; 0.32 mM for 2,2'-azino-bis(3-ethylbenzothiazoline-6-sulfonic acid) (mutant enzyme M199A, 30°C, pH not specified in the publication) [Kolyadenko 2021]; 0.35 mM for K4[Fe(CN)6] (30°C, pH 4.0, mutant enzyme M199A) [Kolyadenko 2021]; 0.36 mM for 2,2'-azino-bis(3-ethylbenzothiazoline-6-sulfonic acid) (wild-type enzyme, 30°C, pH not specified in the publication) [Kolyadenko 2021]; 0.36 mM for 2,2'-azino-bis(3-ethylbenzothiazoline-6-sulfonic acid) (30°C, pH 4.0, wild-type enzyme) [Kolyadenko 2021]; 0.67 mM for 2,6-dimethoxyphenol (30°C, pH 8.0, mutant enzyme M199G) [Kolyadenko 2021]; 0.67 mM for 2,6-dimethoxyphenol (mutant enzyme M199G, 30°C, pH not specified in the publication) [Kolyadenko 2021]; 0.76 mM for 2,6-dimethoxyphenol (30°C, pH 8.5, mutant enzyme Y230A) [Kolyadenko 2021]; 0.76 mM for 2,6-dimethoxyphenol (mutant enzyme Y230A, 30°C, pH not specified in the publication) [Kolyadenko 2021]; 0.83 mM for 2,6-dimethoxyphenol (30°C, pH 8.0, mutant enzyme M199A) [Kolyadenko 2021]; 0.83 mM for 2,6-dimethoxyphenol (mutant enzyme M199A, 30°C, pH not specified in the publication) [Kolyadenko 2021]
kcat in Streptomyces griseoflavus: 0.11 s-1 for 2,6-dimethoxyphenol (30°C, pH 9.0, mutant enzyme H165A/R240H) [Kolyadenko 2021]; 0.11 s-1 for 2,6-dimethoxyphenol (mutant enzyme H165A/R240H, 30°C, pH not specified in the publication) [Kolyadenko 2021]; 0.31 s-1 for 2,6-dimethoxyphenol (30°C, pH 6.5, mutant enzyme H165A/M199G) [Kolyadenko 2021]; 0.31 s-1 for 2,6-dimethoxyphenol (mutant enzyme H165A/M199G, 30°C, pH not specified in the publication) [Kolyadenko 2021]; 0.35 s-1 for 2,6-dimethoxyphenol (wild-type enzyme, 30°C, pH not specified in the publication) [Kolyadenko 2021]; 0.35 s-1 for 2,6-dimethoxyphenol (30°C, pH 9.0, wild-type enzyme) [Kolyadenko 2021]; 1.3 s-1 for 2,6-dimethoxyphenol (30°C, pH 8.0, mutant enzyme M199A) [Kolyadenko 2021]; 1.3 s-1 for 2,6-dimethoxyphenol (mutant enzyme M199A, 30°C, pH not specified in the publication) [Kolyadenko 2021]; 1.68 s-1 for 2,6-dimethoxyphenol (30°C, pH 8.5, mutant enzyme Y230A) [Kolyadenko 2021]; 1.68 s-1 for 2,6-dimethoxyphenol (mutant enzyme Y230A, 30°C, pH not specified in the publication) [Kolyadenko 2021]; 3.39 s-1 for 2,6-dimethoxyphenol (30°C, pH 8.0, mutant enzyme M199G) [Kolyadenko 2021]; 3.39 s-1 for 2,6-dimethoxyphenol (mutant enzyme M199G, 30°C, pH not specified in the publication) [Kolyadenko 2021]; 4.18 s-1 for 2,6-dimethoxyphenol (30°C, pH 8.5, mutant enzyme M199G/R240H) [Kolyadenko 2021]; 4.18 s-1 for 2,6-dimethoxyphenol (mutant enzyme M199G/R240H, 30°C, pH not specified in the publication) [Kolyadenko 2021]; 6 s-1 for 2,2'-azino-bis(3-ethylbenzothiazoline-6-sulfonic acid) (30°C, pH 3.5, mutant enzyme H165A/R240H) [Kolyadenko 2021]; 6 s-1 for 2,2'-azino-bis(3-ethylbenzothiazoline-6-sulfonic acid) (mutant enzyme H165A/R240H, 30°C, pH not specified in the publication) [Kolyadenko 2021]; 9 s-1 for 2,2'-azino-bis(3-ethylbenzothiazoline-6-sulfonic acid) (30°C, pH 3.5, mutant enzyme H165A/M199G) [Kolyadenko 2021]; 9 s-1 for 2,2'-azino-bis(3-ethylbenzothiazoline-6-sulfonic acid) (mutant enzyme H165A/M199G, 30°C, pH not specified in the publication) [Kolyadenko 2021]; 15 s-1 for 2,2'-azino-bis(3-ethylbenzothiazoline-6-sulfonic acid) (wild-type enzyme, 30°C, pH not specified in the publication) [Kolyadenko 2021]; 15 s-1 for 2,2'-azino-bis(3-ethylbenzothiazoline-6-sulfonic acid) (30°C, pH 4.0, wild-type enzyme) [Kolyadenko 2021]; 20 s-1 for 2,2'-azino-bis(3-ethylbenzothiazoline-6-sulfonic acid) (30°C, pH 3.5, mutant enzyme M199G/R240H) [Kolyadenko 2021]; 20 s-1 for 2,2'-azino-bis(3-ethylbenzothiazoline-6-sulfonic acid) (mutant enzyme M199G/R240H, 30°C, pH not specified in the publication) [Kolyadenko 2021]
kcat in Streptomyces griseoflavus: 29 s-1 for 2,2'-azino-bis(3-ethylbenzothiazoline-6-sulfonic acid) (30°C, pH 3.5, mutant enzyme Y230A) [Kolyadenko 2021]; 29 s-1 for K4[Fe(CN)6] (30°C, pH 4.0, mutant enzyme H165A/R240H) [Kolyadenko 2021]; 29 s-1 for 2,2'-azino-bis(3-ethylbenzothiazoline-6-sulfonic acid) (mutant enzyme Y230A, 30°C, pH not specified in the publication) [Kolyadenko 2021]; 33 s-1 for 2,2'-azino-bis(3-ethylbenzothiazoline-6-sulfonic acid) (30°C, pH 4.0, mutant enzyme M199A) [Kolyadenko 2021]; 33 s-1 for 2,2'-azino-bis(3-ethylbenzothiazoline-6-sulfonic acid) (mutant enzyme M199A, 30°C, pH not specified in the publication) [Kolyadenko 2021]; 35 s-1 for K4[Fe(CN)6] (30°C, pH 4.0, mutant enzyme H165A/M199G) [Kolyadenko 2021]; 38 s-1 for K4[Fe(CN)6] (30°C, pH 4.0, wild-type enzyme) [Kolyadenko 2021]; 45 s-1 for 2,2'-azino-bis(3-ethylbenzothiazoline-6-sulfonic acid) (30°C, pH 4.0, mutant enzyme M199G) [Kolyadenko 2021]; 45 s-1 for 2,2'-azino-bis(3-ethylbenzothiazoline-6-sulfonic acid) (mutant enzyme M199G, 30°C, pH not specified in the publication) [Kolyadenko 2021]; 48 s-1 for K4[Fe(CN)6] (30°C, pH 4.0, mutant enzyme M199G/R240H) [Kolyadenko 2021]; 54 s-1 for K4[Fe(CN)6] (30°C, pH 4.0, mutant enzyme M199A) [Kolyadenko 2021]; 66 s-1 for K4[Fe(CN)6] (30°C, pH 4.0, mutant enzyme M199G) [Kolyadenko 2021]; 86 s-1 for K4[Fe(CN)6] (30°C, pH 4.0, mutant enzyme Y230A) [Kolyadenko 2021]
kcat/KM in Streptomyces griseoflavus: 0.74 mM-1 s-1 for 2,6-dimethoxyphenol (30°C, pH 9.0, mutant enzyme H165A/R240H) [Kolyadenko 2021]; 0.74 mM-1 s-1 for 2,6-dimethoxyphenol (mutant enzyme H165A/R240H, 30°C, pH not specified in the publication) [Kolyadenko 2021]; 1.09 mM-1 s-1 for 2,6-dimethoxyphenol (wild-type enzyme, 30°C, pH not specified in the publication) [Kolyadenko 2021]; 1.09 mM-1 s-1 for 2,6-dimethoxyphenol (30°C, pH 9.0, wild-type enzyme) [Kolyadenko 2021]; 1.11 mM-1 s-1 for 2,6-dimethoxyphenol (30°C, pH 6.5, mutant enzyme H165A/M199G) [Kolyadenko 2021]; 1.11 mM-1 s-1 for 2,6-dimethoxyphenol (mutant enzyme H165A/M199G, 30°C, pH not specified in the publication) [Kolyadenko 2021]; 1.55 mM-1 s-1 for 2,6-dimethoxyphenol (30°C, pH 8.0, mutant enzyme M199A) [Kolyadenko 2021]; 1.55 mM-1 s-1 for 2,6-dimethoxyphenol (mutant enzyme M199A, 30°C, pH not specified in the publication) [Kolyadenko 2021]; 2.22 mM-1 s-1 for 2,6-dimethoxyphenol (30°C, pH 8.5, mutant enzyme Y230A) [Kolyadenko 2021]; 2.22 mM-1 s-1 for 2,6-dimethoxyphenol (mutant enzyme Y230A, 30°C, pH not specified in the publication) [Kolyadenko 2021]; 5.07 mM-1 s-1 for 2,6-dimethoxyphenol (30°C, pH 8.0, mutant enzyme M199G) [Kolyadenko 2021]; 5.07 mM-1 s-1 for 2,6-dimethoxyphenol (mutant enzyme M199G, 30°C, pH not specified in the publication) [Kolyadenko 2021]; 16.51 mM-1 s-1 for 2,6-dimethoxyphenol (30°C, pH 8.5, mutant enzyme M199G/R240H) [Kolyadenko 2021]; 16.51 mM-1 s-1 for 2,6-dimethoxyphenol (mutant enzyme M199G/R240H, 30°C, pH not specified in the publication) [Kolyadenko 2021]; 42 mM-1 s-1 for 2,2'-azino-bis(3-ethylbenzothiazoline-6-sulfonic acid) (wild-type enzyme, 30°C, pH not specified in the publication) [Kolyadenko 2021]; 42 mM-1 s-1 for 2,2'-azino-bis(3-ethylbenzothiazoline-6-sulfonic acid) (30°C, pH 4.0, wild-type enzyme) [Kolyadenko 2021]; 74 mM-1 s-1 for 2,2'-azino-bis(3-ethylbenzothiazoline-6-sulfonic acid) (30°C, pH 3.5, mutant enzyme H165A/R240H) [Kolyadenko 2021]; 74 mM-1 s-1 for 2,2'-azino-bis(3-ethylbenzothiazoline-6-sulfonic acid) (mutant enzyme H165A/R240H, 30°C, pH not specified in the publication) [Kolyadenko 2021]; 95 mM-1 s-1 for 2,2'-azino-bis(3-ethylbenzothiazoline-6-sulfonic acid) (30°C, pH 3.5, mutant enzyme H165A/M199G) [Kolyadenko 2021]; 95 mM-1 s-1 for 2,2'-azino-bis(3-ethylbenzothiazoline-6-sulfonic acid) (mutant enzyme H165A/M199G, 30°C, pH not specified in the publication) [Kolyadenko 2021]; 102 mM-1 s-1 for 2,2'-azino-bis(3-ethylbenzothiazoline-6-sulfonic acid) (30°C, pH 4.0, mutant enzyme M199A) [Kolyadenko 2021]
kcat/KM in Streptomyces griseoflavus: 102 mM-1 s-1 for 2,2'-azino-bis(3-ethylbenzothiazoline-6-sulfonic acid) (mutant enzyme M199A, 30°C, pH not specified in the publication) [Kolyadenko 2021]; 144 mM-1 s-1 for K4[Fe(CN)6] (30°C, pH 4.0, mutant enzyme H165A/M199G) [Kolyadenko 2021]; 155 mM-1 s-1 for K4[Fe(CN)6] (30°C, pH 4.0, mutant enzyme M199A) [Kolyadenko 2021]; 160 mM-1 s-1 for K4[Fe(CN)6] (30°C, pH 4.0, mutant enzyme H165A/R240H) [Kolyadenko 2021]; 169 mM-1 s-1 for 2,2'-azino-bis(3-ethylbenzothiazoline-6-sulfonic acid) (30°C, pH 3.5, mutant enzyme Y230A) [Kolyadenko 2021]; 169 mM-1 s-1 for 2,2'-azino-bis(3-ethylbenzothiazoline-6-sulfonic acid) (mutant enzyme Y230A, 30°C, pH not specified in the publication) [Kolyadenko 2021]; 203 mM-1 s-1 for 2,2'-azino-bis(3-ethylbenzothiazoline-6-sulfonic acid) (30°C, pH 3.5, mutant enzyme M199G/R240H) [Kolyadenko 2021]; 203 mM-1 s-1 for 2,2'-azino-bis(3-ethylbenzothiazoline-6-sulfonic acid) (mutant enzyme M199G/R240H, 30°C, pH not specified in the publication) [Kolyadenko 2021]; 226 mM-1 s-1 for 2,2'-azino-bis(3-ethylbenzothiazoline-6-sulfonic acid) (30°C, pH 4.0, mutant enzyme M199G) [Kolyadenko 2021]; 226 mM-1 s-1 for 2,2'-azino-bis(3-ethylbenzothiazoline-6-sulfonic acid) (mutant enzyme M199G, 30°C, pH not specified in the publication) [Kolyadenko 2021]; 261 mM-1 s-1 for K4[Fe(CN)6] (30°C, pH 4.0, mutant enzyme M199G) [Kolyadenko 2021]; 278 mM-1 s-1 for K4[Fe(CN)6] (30°C, pH 4.0, mutant enzyme Y230A) [Kolyadenko 2021]; 279 mM-1 s-1 for K4[Fe(CN)6] (30°C, pH 4.0, mutant enzyme M199G/R240H) [Kolyadenko 2021]; 383 mM-1 s-1 for K4[Fe(CN)6] (30°C, pH 4.0, wild-type enzyme) [Kolyadenko 2021]
Variants in Streptomyces griseoflavus: H165A/M199G (2.3fold increase in kcat/Km towards 2,2'-azino-bis(3-ethylbenzothiazoline-6-sulfonic acid)) [Kolyadenko 2021]; H165A/R240H (1.8 fold increase in kcat/Km towards 2,2'-azino-bis(3-ethylbenzothiazoline-6-sulfonic acid)) [Kolyadenko 2021]; H165A/R240H (4.8fold increase in kcat/Km for 2,2'-azino-bis(3-ethylbenzothiazoline-6-sulfonic acid). 15.1fold increase in kcat/Km for 2,6-dimethoxyphenol. 1.4fold decrease in kcat/Km for K4[Fe(CN)6]) [Kolyadenko 2021]; M199A (2.4fold increase in kcat/Km for 2,2'-azino-bis(3-ethylbenzothiazoline-6-sulfonic acid). 1.4fold increase in kcat/Km for 2,6-dimethoxyphenol. 2.5fold decrease in kcat/Km for K4[Fe(CN)6]) [Kolyadenko 2021]; M199A (2.4fold increase in kcat/Km towards 2,2'-azino-bis(3-ethylbenzothiazoline-6-sulfonic acid)) [Kolyadenko 2021]; M199G (5.4fold increase in kcat/Km for 2,2'-azino-bis(3-ethylbenzothiazoline-6-sulfonic acid). 4.7fold increase in kcat/Km for 2,6-dimethoxyphenol. 1.5fold decrease in kcat/Km for K4[Fe(CN)6]) [Kolyadenko 2021]; M199G (5.4fold increase in kcat/Km towards 2,2'-azino-bis(3-ethylbenzothiazoline-6-sulfonic acid)) [Kolyadenko 2021]; M199G/H165A (2.3fold increase in kcat/Km for 2,2'-azino-bis(3-ethylbenzothiazoline-6-sulfonic acid). kcat/Km for 2,6-dimethoxyphenol is identical to kcat/Km of wilde-type enzyme. 2.7fold decrease in kcat/Km for K4[Fe(CN)6]. Drastic shift in the optimal pH of 2,6-dimethoxyphenol oxidation) [Kolyadenko 2021]; M199G/R240H (1.8fold increase in kcat/Km for 2,2'-azino-bis(3-ethylbenzothiazoline-6-sulfonic acid). 1.5fold decrease in kcat/Km for 2,6-dimethoxyphenol. 2.4fold decrease in kcat/Km for K4[Fe(CN)6]. Combination of substitutions in the substrate-binding pocket and in the tunnel leading to Cu2+ ion increases the catalytic activity towards 2,2'-azino-bis(3-ethylbenzothiazoline-6-sulfonic acid) by 5fold, and towards 2,6-dimethoxyphenol by 16fold) [Kolyadenko 2021]; M199G/R240H (mutation increases catalytic activity of the enzyme towards 2,2'-azino-bis(3-ethylbenzothiazoline-6-sulfonic acid) by 5fold, and towards 2,6-dimethoxyphenol by 16fold. Prospective 2D laccase variant with the highest activity under alkaline conditions) [Kolyadenko 2021]; Y230A (4.02fold increase in kcat/Km for 2,2'-azino-bis(3-ethylbenzothiazoline-6-sulfonic acid). 2fold increase in kcat/Km for 2,6-dimethoxyphenol. 1.4fold decrease in kcat/Km for K4[Fe(CN)6]) [Kolyadenko 2021]; Y230A (4.0fold increase in kcat/Km towards 2,2'-azino-bis(3-ethylbenzothiazoline-6-sulfonic acid)) [Kolyadenko 2021]
pH optimum in Streptomyces griseoflavus: 3.5 (substrate: 2,2'-azino-bis(3-ethylbenzothiazoline-6-sulfonic acid), mutant enzyme H165A/M199G, mutant enzyme M199G/R240H, mutant enzyme H165A/R240H) [Kolyadenko 2021]; 3.5 (substrate: 2,2'-azino-bis(3-ethylbenzothiazoline-6-sulfonic acid), mutant enzymes Y230A, H165A/M199G, M199G/R240H and H165A/R240H) [Kolyadenko 2021]; 4 (substrate: 2,2'-azino-bis(3-ethylbenzothiazoline-6-sulfonic acid), wild-type enzyme, mutant enzyme M199A and mutant enzyme M199G. Substrate: K4[Fe(CN)6], wil-type enzyme, and mutant enzymes M199A, M199G, Y230A, H165A/M199G, M199G/R240H and H165A/R240H) [Kolyadenko 2021]; 4 (substrate: 2,2'-azino-bis(3-ethylbenzothiazoline-6-sulfonic acid), wild-type enzyme, mutant enzyme M199A, mutant enzyme M199G and mutant enzyme Y230A) [Kolyadenko 2021]; 6.5 (substrate: 2,6-dimethoxyphenol, mutant enzyme H165A/M199G) [Kolyadenko 2021]; 8 (substrate: 2,6-dimethoxyphenol, mutant enzyme M199G and mutant enzyme M199A) [Kolyadenko 2021]; 8 (substrate: 2,6-dimethoxyphenol, mutant enzymes M199A and M199G) [Kolyadenko 2021]; 8.5 (substrate: 2,6-dimethoxyphenol, mutant enzyme Y230A and M199G/R240H) [Kolyadenko 2021]; 8.5 (substrate: 2,6-dimethoxyphenol, mutant enzyme Y230A and mutant enzyme M199G/R240H,) [Kolyadenko 2021]; 9 (substrate: 2,6-dimethoxyphenol, wild-type enzyme and mutant enzyme H165A/R240H) [Kolyadenko 2021]
Temperature optimum in Streptomyces griseoflavus: 60 °C (substrate: 2,2'-azino-bis(3-ethylbenzothiazoline-6-sulfonic acid), mutant enzyme M199G) [Kolyadenko 2021]; 70 °C (substrate: 2,2'-azino-bis(3-ethylbenzothiazoline-6-sulfonic acid), mutant enzymes M199A and Y230A) [Kolyadenko 2021]; 80 °C (substrate: 2,2'-azino-bis(3-ethylbenzothiazoline-6-sulfonic acid), wild-type enzyme) [Kolyadenko 2021]
Thermal stability in Streptomyces griseoflavus: 80 °C (30 min, wild-type enzyme shows 60% of initial activity after incubation, mutant enzymes M199G and Y230A exhibit less than 30% of the initial activity) [Kolyadenko 2021]
Crystal structure in Streptomyces griseoflavus: hanging-drop vapor-diffusion method [Kolyadenko 2021]
Names used in Streptomyces griseoflavus: two-domain laccase [Kolyadenko 2021]

Protein in Thermus thermophilus: two-domain-type laccase from a metagenome [Komori 2009]; TT_C1370 (Q72HW2) [Kumari 2018, Miyazaki 2005]; TT_C1370 (Q72HW2) (bifunctional copper oxidase and laccase, cf. EC 1.16.3.4) [Clement 2021]; F6DF14 [Zhang 2021b]; studied in [BRENDA reference 765102]
Natural substrates and products in Thermus thermophilus: the enzyme oxidizes a range of phenolic and nonphenolic compounds using molecular oxygen as an electron acceptor to produce water with a broad substrate specificity [Komori 2009]
Substrates and products in Thermus thermophilus: 2,2'-azinobis (3-ethylbenzthiazoline-6-sulfonate) + O2 -> ? [Kumari 2018, Miyazaki 2005]; 4-fluoro-2-methylphenol + O2 -> ? [Kumari 2018]; the purified enzyme is able to decolourize Green Dye, Orange Dye and Acid Red Dye. The enzyme is unable to decolourize NBB, RBB, or Congo Red. However, with 2,2'-azinobis (3-ethylbenzthiazoline-6-sulfonate) (5 mM) acting as redox mediator, the enzyme decolourizes NBB, RBB, or Congo Red [Kumari 2018]; syringaldazine + O2 -> ? [Kumari 2018, Miyazaki 2005]; 2,6-dimethoxyphenol + O2 -> ? [Miyazaki 2005]; guaiacol + O2 -> ? [Miyazaki 2005, BRENDA reference 765102]; 2,2'-azinobis(3-ethylbenzthiazoline-6-sulfonate) + O2 -> ? (i.e. ABTS) [Clement 2021]; Congo Red + O2 -> ? (the enzyme decolorizes the azo dye) [Zhang 2021b]; guaiacol + O2 -> 6-methoxycyclohexa-2,4-dienone + H2O [Zhang 2021b]; Reactive Black B + O2 -> ? (the enzyme decolorizes the azo dye) [Zhang 2021b]; Reactive Black WNN + O2 -> ? (the enzyme decolorizes the azo dye) [Zhang 2021b]; Remazol Brilliant Blue R + O2 -> ? (the enzyme decolorizes the anthraquinone dye) [Zhang 2021b]
Metals and ions in Thermus thermophilus: Cu2+ (a multicopper protein) [Komori 2009]; Cu2+ (the enzyme requires copper ions for activity. The dependence of the activity on Cu2+ concentration is sigmoidal with the midpoint at 0.00304 mM. Other metal ions (Mg2+, Mn2+, Ca2+, Ni2+, or Zn2+ each at 1 mM) fail to support the activity. The methionine-rich region from Met271 to Met283 may be involved in copper binding) [Miyazaki 2005]; copper (multicopper oxidase) [Zhang 2021b]
Inhibitors (-) in Thermus thermophilus: EDTA (the reaction in the presence of 0.1 mM CuSO4 is completely inhibited by the addition of 1 mM EDTA) [Miyazaki 2005]
KM in Thermus thermophilus: 0.0153 mM for syringaldazine (40°C, pH 6.0) [Kumari 2018]; 0.167 mM for syringaldazine (35°C, pH 6.0) [Kumari 2018]; 0.256 mM for syringaldazine (30°C, pH 6.0) [Kumari 2018]; 2.4 mM for 2,2'-azinobis (3-ethylbenzthiazoline-6-sulfonate) (60°C, pH 6.0) [Kumari 2018]; 3.8 mM for 2,2'-azinobis (3-ethylbenzthiazoline-6-sulfonate) (55°C, pH 6.0) [Kumari 2018]; 4.4 mM for 2,2'-azinobis (3-ethylbenzthiazoline-6-sulfonate) (50°C, pH 6.0) [Kumari 2018]; 0.9 mM for 2,2'-azinobis (3-ethylbenzthiazoline-6-sulfonate) (pH and temperature not specified in the publication) [Miyazaki 2005]; 1.88 mM for syringaldazine (pH and temperature not specified in the publication) [Miyazaki 2005]; 0.31 mM for 2,2'-azinobis(3-ethylbenzthiazoline-6-sulfonate) (mutant M455L, 30°C, pH 5) [Clement 2021]; 1.58 mM for 2,2'-azinobis(3-ethylbenzthiazoline-6-sulfonate) (wild-type, presence of 0.5 mM Cu2+, 30°C, pH 5) [Clement 2021]; 2.33 mM for 2,2'-azinobis(3-ethylbenzthiazoline-6-sulfonate) (mutant M456A, presence of 0.5 mM Cu2+, 30°C, pH 5) [Clement 2021]; 2.94 mM for 2,2'-azinobis(3-ethylbenzthiazoline-6-sulfonate) (wild-type, 30°C, pH 5) [Clement 2021]; 0.215 mM for guaiacol (pH 6.0, 90°C, mutant enzyme D394M) [Zhang 2021b]; 0.243 mM for guaiacol (pH 6.0, 90°C, mutant enzyme D394R) [Zhang 2021b]; 0.266 mM for guaiacol (pH 6.0, 90°C, mutant enzyme D394E) [Zhang 2021b]; 0.325 mM for guaiacol (pH 6.0, 90°C, mutant enzyme D396A) [Zhang 2021b]; 0.356 mM for guaiacol (pH 6.0, 90°C, mutant enzyme D396M) [Zhang 2021b]; 0.382 mM for guaiacol (pH 6.0, 90°C, mutant enzyme D396E) [Zhang 2021b]; 0.392 mM for guaiacol (pH 6.0, 90°C, mutant enzyme D396N) [Zhang 2021b]; 0.407 mM for guaiacol (pH 6.0, 90°C, wild-type enzyme) [Zhang 2021b]; 0.439 mM for guaiacol (pH 6.0, 90°C, mutant enzyme D394N) [Zhang 2021b]; 0.384 mM for guaiacol (pH 6.0, 90°C, wild-type enzyme) [BRENDA reference 765102]; 0.391 mM for guaiacol (pH 6.0, 90°C, mutant enzyme K428M) [BRENDA reference 765102]; 0.473 mM for guaiacol (pH 6.0, 90°C, mutant enzyme K428R) [BRENDA reference 765102]; 0.52 mM for guaiacol (pH 6.0, 90°C, mutant enzyme K428E) [BRENDA reference 765102]; 0.575 mM for guaiacol (pH 6.0, 90°C, mutant enzyme K428L) [BRENDA reference 765102]
kcat in Thermus thermophilus: 1.58 s-1 for 2,2'-azinobis (3-ethylbenzthiazoline-6-sulfonate) (50°C, pH 6.0) [Kumari 2018]; 3.33 s-1 for 2,2'-azinobis (3-ethylbenzthiazoline-6-sulfonate) (55°C, pH 6.0) [Kumari 2018]; 3.66 s-1 for syringaldazine (30°C, pH 6.0) [Kumari 2018]; 4.77 s-1 for 2,2'-azinobis (3-ethylbenzthiazoline-6-sulfonate) (60°C, pH 6.0) [Kumari 2018]; 5.33 s-1 for syringaldazine (35°C, pH 6.0) [Kumari 2018]; 10.3 s-1 for syringaldazine (40°C, pH 6.0) [Kumari 2018]; 6.47 s-1 for syringaldazine (pH and temperature not specified in the publication) [Miyazaki 2005]; 24.6 s-1 for 2,2'-azinobis (3-ethylbenzthiazoline-6-sulfonate) (pH and temperature not specified in the publication) [Miyazaki 2005]; 0.15 s-1 for 2,2'-azinobis(3-ethylbenzthiazoline-6-sulfonate) (mutant M456A, presence of 0.5 mM Cu2+, 30°C, pH 5) [Clement 2021]; 0.16 s-1 for 2,2'-azinobis(3-ethylbenzthiazoline-6-sulfonate) (mutant M455L, 30°C, pH 5) [Clement 2021]; 0.25 s-1 for 2,2'-azinobis(3-ethylbenzthiazoline-6-sulfonate) (wild-type, 30°C, pH 5) [Clement 2021]; 0.69 s-1 for 2,2'-azinobis(3-ethylbenzthiazoline-6-sulfonate) (wild-type, presence of 0.5 mM Cu2+, 30°C, pH 5) [Clement 2021]; 0.8 s-1 for guaiacol (pH 6.0, 90°C, mutant enzyme D394R) [Zhang 2021b]; 1.7 s-1 for guaiacol (pH 6.0, 90°C, mutant enzyme D394M) [Zhang 2021b]; 3.3 s-1 for guaiacol (pH 6.0, 90°C, mutant enzyme D394E) [Zhang 2021b]; 6.7 s-1 for guaiacol (pH 6.0, 90°C, mutant enzyme D396N) [Zhang 2021b]; 6.9 s-1 for guaiacol (pH 6.0, 90°C, wild-type enzyme) [Zhang 2021b]; 7.1 s-1 for guaiacol (pH 6.0, 90°C, mutant enzyme D396A) [Zhang 2021b]; 7.3 s-1 for guaiacol (pH 6.0, 90°C, mutant enzyme D396M) [Zhang 2021b]; 7.4 s-1 for guaiacol (pH 6.0, 90°C, mutant enzyme D394N) [Zhang 2021b]; 7.4 s-1 for guaiacol (pH 6.0, 90°C, mutant enzyme D396E) [Zhang 2021b]; 5.7 s-1 for guaiacol (pH 6.0, 90°C, mutant enzyme K428R) [BRENDA reference 765102]; 5.8 s-1 for guaiacol (pH 6.0, 90°C, mutant enzyme K428L) [BRENDA reference 765102]; 6.1 s-1 for guaiacol (pH 6.0, 90°C, wild-type enzyme) [BRENDA reference 765102]; 6.2 s-1 for guaiacol (pH 6.0, 90°C, mutant enzyme K428E) [BRENDA reference 765102]; 8.4 s-1 for guaiacol (pH 6.0, 90°C, mutant enzyme K428M) [BRENDA reference 765102]
kcat/KM in Thermus thermophilus: 0.065 mM-1 s-1 for 2,2'-azinobis(3-ethylbenzthiazoline-6-sulfonate) (mutant M456A, presence of 0.5 mM Cu2+, 30°C, pH 5) [Clement 2021]; 0.085 mM-1 s-1 for 2,2'-azinobis(3-ethylbenzthiazoline-6-sulfonate) (wild-type, 30°C, pH 5) [Clement 2021]; 0.437 mM-1 s-1 for 2,2'-azinobis(3-ethylbenzthiazoline-6-sulfonate) (wild-type, presence of 0.5 mM Cu2+, 30°C, pH 5) [Clement 2021]; 0.521 mM-1 s-1 for 2,2'-azinobis(3-ethylbenzthiazoline-6-sulfonate) (mutant M455L, 30°C, pH 5) [Clement 2021]; 3.3 mM-1 s-1 for guaiacol (pH 6.0, 90°C, mutant enzyme D394R) [Zhang 2021b]; 7.9 mM-1 s-1 for guaiacol (pH 6.0, 90°C, mutant enzyme D394M) [Zhang 2021b]; 12.4 mM-1 s-1 for guaiacol (pH 6.0, 90°C, mutant enzyme D394E) [Zhang 2021b]; 16.8 mM-1 s-1 for guaiacol (pH 6.0, 90°C, mutant enzyme D394N) [Zhang 2021b]; 16.9 mM-1 s-1 for guaiacol (pH 6.0, 90°C, wild-type enzyme) [Zhang 2021b]; 17.1 mM-1 s-1 for guaiacol (pH 6.0, 90°C, mutant enzyme D396N) [Zhang 2021b]; 19.4 mM-1 s-1 for guaiacol (pH 6.0, 90°C, mutant enzyme D396E) [Zhang 2021b]; 20.5 mM-1 s-1 for guaiacol (pH 6.0, 90°C, mutant enzyme D396M) [Zhang 2021b]; 21.8 mM-1 s-1 for guaiacol (pH 6.0, 90°C, mutant enzyme D396A) [Zhang 2021b]; 10 mM-1 s-1 for guaiacol (pH 6.0, 90°C, mutant enzyme K428L) [BRENDA reference 765102]; 12 mM-1 s-1 for guaiacol (pH 6.0, 90°C, mutant enzyme K428E) [BRENDA reference 765102]; 12 mM-1 s-1 for guaiacol (pH 6.0, 90°C, mutant enzyme K428R) [BRENDA reference 765102]; 16 mM-1 s-1 for guaiacol (pH 6.0, 90°C, wild-type enzyme) [BRENDA reference 765102]; 22 mM-1 s-1 for guaiacol (pH 6.0, 90°C, mutant enzyme K428M) [BRENDA reference 765102]
Expression in Thermus thermophilus: up-regulated (copper-inducible enzyme) [Miyazaki 2005]
Post-translational modification in Thermus thermophilus: proteolytic modification (by signal peptide prediction, the enzyme is assumed to be a secretory protein starting from Gln23) [Miyazaki 2005]
Variants in Thermus thermophilus: construction of a two-type domain laccase from a three-type domain laccase by eliminating the signal sequence domain [Komori 2009]; M455L (mutation in T1 Cu site, incorporation of 3-4 copper atoms, similar to wild-type. Mutation results in an increase of 100 mV in the O2 reduction potential, while the enzymatic activity for ABTS oxidation is decreased) [Clement 2021]; M456A (mutation in T1 Cu site, incorporation of 3-4 copper atoms, similar to wild-type) [Clement 2021]; D394E (mutant with the lower laccase activity displays a decreased decolorization efficiency as compared to the wild-type enzyme. Expressed in a lower level, about 50%, of the wild type enzyme. Optimum pH shifts towards the acidic value (0.5-1 units) relative to the wild type enzyme which has an optimal pH 6.0) [Zhang 2021b]; D394M (mutant with the lower laccase activity displays a decreased decolorization efficiency as compared to the wild-type enzyme. Expressed in a lower level, about 50%, of the wild type enzyme. Optimum pH shifts towards the acidic value (0.5-1 units) relative to the wild type enzyme which has an optimal pH 6.0) [Zhang 2021b]; D394R (mutant with the lower laccase activity displays a decreased decolorization efficiency as compared to the wild-type enzyme. Expressed in a lower level, about 16%, of the wild type enzyme. Optimum pH shifts towards the acidic value (0.5-1 units) relative to the wild type enzyme which has an optimal pH 6.0) [Zhang 2021b]; D396A (mutant enzyme with higher catalytic efficiency decolorizes the synthetic dye more efficiently than the wild-type enzyme) [Zhang 2021b]; D396E (mutant enzyme with higher catalytic efficiency decolorizes the synthetic dye more efficiently than the wild-type enzyme) [Zhang 2021b]; D396M (mutant enzyme with higher catalytic efficiency decolorizes the synthetic dye more efficiently than the wild-type enzyme) [Zhang 2021b]; K428E (1.3fold decrease in kcat/Km for the substrate guaiacol) [BRENDA reference 765102]; K428L (1.6fold decrease in kcat/Km for the substrate guaiacol. 70% decrease in activity of mutant enzyme after 4 h at 80°C. 30% decrease in activity of wild-type enzyme after 4 h at 80°C) [BRENDA reference 765102]; K428M (1.4fold increase in kcat/Km for the substrate guaiacol) [BRENDA reference 765102]; K428R (1.3fold decrease in kcat/Km for the substrate guaiacol) [BRENDA reference 765102]
Subunits in Thermus thermophilus: monomer (1 * 5300, SDS-PAGE) [Kumari 2018]
Molecular weight in Thermus thermophilus: 53000 Da (SDS-PAGE) [Kumari 2018]; 48986 Da (calculated from sequence) [Miyazaki 2005]; 53000 Da (SDS-PAGE, recombinant enzyme) [Miyazaki 2005]
pH optimum in Thermus thermophilus: 6-8 [Kumari 2018]; 4.5-5.5 (maximal activity for 2,2'-azinobis (3-ethylbenzthiazoline-6-sulfonate) and syringaldazine) [Miyazaki 2005]; 6 (wild-type enzyme) [Zhang 2021b]; 6 (wild-type and K428L, K428M, K428R and K428E mutant enzymes) [BRENDA reference 765102]

References:
[Smirnov 2001] Smirnov, S.A.; Koroleva, O.V.; Gavrilova, V.P.; Belova, A.B.; Klyachko, N.L. Laccases from Basidiomycetes: Physicochemical characteristics and substrate specificity towards methoxyphenolic compounds (2001), Biochemistry (Moscow), 66, 774-779.
[Pegasova 2003] Pegasova, T.V.; Zwart, P.; Koroleva, O.V.; Stepanova, E.V.; Rebrikov, D.V.; Lamzin, V.S. Crystallization and preliminary X-ray analysis of a four-copper laccase from Coriolus hirsutus (2003), Acta Crystallogr. Sect. D, 59, 1459-1461.
[Rebrikov 2006] Rebrikov, D.N.; Stepanova, E.V.; Koroleva, O.V.; Budarina, Z.I.; Zakharova, M.V.; Yurkova, T.V.; Solonin, A.S.; Belova, O.V.; Pozhidaeva, Z.A.; Leontevsky, A.A. Laccase of the lignolytic fungus Trametes hirsuta: purification and characterization of the enzyme, and cloning and primary structure of the gene (2006), Appl. Biochem. Microbiol., 42, 564-572.
[Schroeder 2006] Schroeder, M.; Heumann, S.; Silva, C.J.; Cavaco-Paulo, A.; Guebitz, G.M. Specificities of a chemically modified laccase from Trametes hirsuta on soluble and cellulose-bound substrates (2006), Biotechnol. Lett., 28, 741-747.
[Selinheimo 2007] Selinheimo, E.; Autio, K.; Kruus, K.; Buchert, J. Elucidating the mechanism of laccase and tyrosinase in wheat bread making (2007), J. Agric. Food Chem., 55, 6357-6365.
[Komori 2009] Komori, H.; Miyazaki, K.; Higuchi, Y. Crystallization and preliminary X-ray diffraction analysis of a putative two-domain-type laccase from a metagenome (2009), Acta Crystallogr. Sect. F, 65, 264-266.
[Stepanova 2009] Stepanova, E.V.; Fedorova, T.V.; Sorokina, O.N.; Volkov, V.V.; Koroleva, O.V.; Dembo, A.T. Effect of solvent phase transitions on enzymatic activity and structure of laccase from Coriolus hirsutus (2009), Biochemistry (Moscow), 74, 385-392.
[Haibo 2009] Haibo, Z.; Yinglong, Z.; Feng, H.; Peiji, G.; Jiachuan, C. Purification and characterization of a thermostable laccase with unique oxidative characteristics from Trametes hirsuta (2009), Biotechnol. Lett., 31, 837-843.
[Erden 2009] Erden, E.; Cigdem Ucar, M.; Gezer, T.; Pazarlioglu, N. Screening for ligninolytic enzymes from autochthonous fungi and applications for decolorization of Remazole Marine Blue (2009), Braz. J. Microbiol., 40, 346-353.
[Frasconi 2010] Frasconi, M.; Favero, G.; Boer, H.; Koivula, A.; Mazzei, F. Kinetic and biochemical properties of high and low redox potential laccases from fungal and plant origin (2010), Biochim. Biophys. Acta, 1804, 899-908.
[Kumari 2018] Kumari, A.; Kishor, N.; Guptasarma, P. Characterization of a mildly alkalophilic and thermostable recombinant Thermus thermophilus laccase with applications in decolourization of dyes (2018), Biotechnol. Lett., 40, 285-295 .
[Miyazaki 2005] Miyazaki, K. A hyperthermophilic laccase from Thermus thermophilus HB27 (2005), Extremophiles, 9, 415-425 .
[Clement 2021] Clement, R.; Wang, X.; Biaso, F.; Ilbert, M.; Mazurenko, I.; Lojou, E. Mutations in the coordination spheres of T1 Cu affect Cu2+-activation of the laccase from Thermus thermophilus (2021), Biochimie, 182, 228-237 .
[BRENDA reference 763986] BRENDA reference 763986 
[Zhang 2021b] Zhang, Y.; Dai, Z.; Zhang, S.; Yang, X. The catalytic properties of Thermus thermophilus SG0.5JP17-16 laccase were regulated by the conformational dynamics of pocket loop 6 (2021), Biochim. Biophys. Acta Gen. Subj., 1865, 129872 .
[Li 2021] Li, M.; Liu, L.; Kermasha, S.; Karboune, S. Laccase-catalyzed oxidative cross-linking of tyrosine and potato patatin- and lysozyme-derived peptides Molecular and kinetic study (2021), Enzyme Microb. Technol., 143, 109694 .
[Kolyadenko 2021] Kolyadenko, I.; Scherbakova, A.; Kovalev, K.; Gabdulkhakov, A.; Tishchenko, S. Engineering the catalytic properties of two-domain laccase from Streptomyces griseoflavus Ac-993 (2021), Int. J. Mol. Sci., 23, 65 .
[BRENDA reference 765102] BRENDA reference 765102